Organism: Homo sapiens
Source: UniProt keyword, keyword

Members (30):
1. ACTMAP, ANPEP, AOPEP, DNPEP, DPP3, DPP4, DPP7, DPP8, DPP9, ENPEP, ERAP1, ERAP2, JMJD7, KDM8, LAP3, LNPEP, METAP1, METAP1D, METAP2, NAALADL1, NPEPL1, NPEPPS, NPEPPSL1, RNPEP, RNPEPL1, TPP2, TRHDE, XPNPEP1, XPNPEP2, XPNPEP3

Category: Aminopeptidase